MSHA pilin protein MshB
KEGG ortholog K10925
Symbol: mshB

## Pathways
  Biofilm formation - Vibrio cholerae (map05111)

## Functional classification
  KEGG Orthology (KO) > Brite Hierarchies > Protein families: signaling and cellular processes > Secretion system
  Secretion system > Type II secretion system > MSHA pilus biogenesis protein

## Cross-references
  COG: COG2165

## References
  Toma C et al. Minor pilin subunits are conserved in Vibrio cholerae type IV pili. FEMS Immunol Med Microbiol 33:35-40 (2002) doi:10.1111/j.1574-695X.2002.tb00569.x
